Organism: Homo sapiens

Regulation collected from pathway and interaction resources:
1. FOXP3 (Forkhead box protein P3) regulates transcription of [this gene product] [HTRIdb; PMID 20554955]
2. Binding partners, no direction known: RPL7A [HINT, IntAct; PMID 33961781, 37410842, 37491604, 30021884]

Intercellular roles and location: intracellular

Target: RPL7L1
Identifier: Q6DKI1
Protein name: Ribosomal protein uL30-like